IMP biosynthesis via de novo pathway in Campylobacter jejuni subsp. jejuni serotype O:2 (strain ATCC 700819 / NCTC 11168)

Class: Purine metabolism

Sub-pathway: 5-amino-1-(5-phospho-D-ribosyl)imidazole from N(2)-formyl-N(1)-(5-phospho-D-ribosyl)glycinamide
Step 1 of 2: Phosphoribosylformylglycinamidine synthase subunit PurL, gene purL (Cj0955), UniProt Q9PNY0, EC 6.3.5.3
  N(2)-formyl-N(1)-(5-phospho-beta-D-ribosyl)glycinamide + L-glutamine + ATP + H2O = 2-formamido-N(1)-(5-O-phospho-beta-D-ribosyl)acetamidine + L-glutamate + ADP + phosphate + H(+) [RHEA:17129]
  Location: Cytoplasm
  Evidence for the pathway: by sequence model
Step 1 of 2: Phosphoribosylformylglycinamidine synthase subunit PurQ, gene purQ (Cj0514), UniProt Q9PHZ7, EC 6.3.5.3, 3.5.1.2
  N(2)-formyl-N(1)-(5-phospho-beta-D-ribosyl)glycinamide + L-glutamine + ATP + H2O = 2-formamido-N(1)-(5-O-phospho-beta-D-ribosyl)acetamidine + L-glutamate + ADP + phosphate + H(+) [RHEA:17129]
  L-glutamine + H2O = L-glutamate + NH4(+) [RHEA:15889]
  Location: Cytoplasm
  Evidence for the pathway: by sequence model

Sub-pathway: 5-amino-1-(5-phospho-D-ribosyl)imidazole-4-carboxamide from 5-amino-1-(5-phospho-D-ribosyl)imidazole-4-carboxylate
Step 1 of 2: Phosphoribosylaminoimidazole-succinocarboxamide synthase, gene purC (Cj0512), UniProt Q9PHZ9, EC 6.3.2.6
  5-amino-1-(5-phospho-D-ribosyl)imidazole-4-carboxylate + L-aspartate + ATP = (2S)-2-[5-amino-1-(5-phospho-beta-D-ribosyl)imidazole-4-carboxamido]succinate + ADP + phosphate + 2 H(+) [RHEA:22628]
  Evidence for the pathway: by sequence model

Sub-pathway: 5-formamido-1-(5-phospho-D-ribosyl)imidazole-4-carboxamide from 5-amino-1-(5-phospho-D-ribosyl)imidazole-4-carboxamide (10-formyl THF route)
Step 1 of 1: Bifunctional purine biosynthesis protein PurH, gene purH (Cj0953c), UniProt Q9PNY2, EC 2.1.2.3, 3.5.4.10
  (6R)-10-formyltetrahydrofolate + 5-amino-1-(5-phospho-beta-D-ribosyl)imidazole-4-carboxamide = 5-formamido-1-(5-phospho-D-ribosyl)imidazole-4-carboxamide + (6S)-5,6,7,8-tetrahydrofolate [RHEA:22192]
  IMP + H2O = 5-formamido-1-(5-phospho-D-ribosyl)imidazole-4-carboxamide [RHEA:18445]
  Evidence for the pathway: by sequence model

Sub-pathway: IMP from 5-formamido-1-(5-phospho-D-ribosyl)imidazole-4-carboxamide
Step 1 of 1: Bifunctional purine biosynthesis protein PurH, gene purH (Cj0953c), UniProt Q9PNY2, EC 2.1.2.3, 3.5.4.10
  (6R)-10-formyltetrahydrofolate + 5-amino-1-(5-phospho-beta-D-ribosyl)imidazole-4-carboxamide = 5-formamido-1-(5-phospho-D-ribosyl)imidazole-4-carboxamide + (6S)-5,6,7,8-tetrahydrofolate [RHEA:22192]
  IMP + H2O = 5-formamido-1-(5-phospho-D-ribosyl)imidazole-4-carboxamide [RHEA:18445]
  Evidence for the pathway: by sequence model

Sub-pathway: N(1)-(5-phospho-D-ribosyl)glycinamide from 5-phospho-alpha-D-ribose 1-diphosphate
Step 2 of 2: Phosphoribosylamine--glycine ligase, gene purD (Cj1250), UniProt Q9PN47, EC 6.3.4.13
  5-phospho-beta-D-ribosylamine + glycine + ATP = N(1)-(5-phospho-beta-D-ribosyl)glycinamide + ADP + phosphate + H(+) [RHEA:17453]
  Cofactors: Mg(2+), Mn(2+)
  Evidence for the pathway: by sequence model
